SLC25A27
Organism: Homo sapiens
Identifier: O95847
Protein name: Mitochondrial uncoupling protein 4

Regulation collected from pathway and interaction resources:
1. NFKB1 complex induces transcription of SLC25A27 [ExTRI, TRRUST; PMID 20385226, 22580300]
2. NFKB1+NFKB2 complex induces transcription of SLC25A27 [ExTRI, TRRUST; PMID 20385226, 22580300]
3. NFKB1+REL complex induces transcription of SLC25A27 [ExTRI, TRRUST; PMID 20385226, 22580300]
4. NFKB1+RELA complex induces transcription of SLC25A27 [ExTRI, SIGNOR, TRRUST; PMID 20385226, 22580300]
5. NFKB1+RELB complex induces transcription of SLC25A27 [ExTRI, TRRUST; PMID 20385226, 22580300]
6. NFKB2 complex induces transcription of SLC25A27 [ExTRI, TRRUST; PMID 20385226, 22580300]
7. NFKB2+REL complex induces transcription of SLC25A27 [ExTRI, TRRUST; PMID 20385226, 22580300]
8. NFKB2+RELA complex induces transcription of SLC25A27 [ExTRI, TRRUST; PMID 20385226, 22580300]
9. NFKB2+RELB complex induces transcription of SLC25A27 [ExTRI, TRRUST; PMID 20385226, 22580300]
10. REL complex induces transcription of SLC25A27 [ExTRI, TRRUST; PMID 20385226, 22580300]
11. RELA complex induces transcription of SLC25A27 [ExTRI, TRRUST; PMID 20385226, 22580300]
12. RELA+RELB complex induces transcription of SLC25A27 [ExTRI, TRRUST; PMID 20385226, 22580300]
13. RELB complex induces transcription of SLC25A27 [ExTRI, TRRUST; PMID 20385226, 22580300]
14. REL+RELA complex induces transcription of SLC25A27 [ExTRI, TRRUST; PMID 20385226, 22580300]
15. REL+RELB complex induces transcription of SLC25A27 [ExTRI, TRRUST; PMID 20385226, 22580300]
16. AR (Androgen receptor) regulates transcription of SLC25A27 [HTRIdb; PMID 20610535]
17. E2F4 (Transcription factor E2F4) regulates transcription of SLC25A27 [HTRIdb; PMID 17531812]
18. NFKB1 (Nuclear factor NF-kappa-B p105 subunit) induces transcription of SLC25A27 [TRRUST, DoRothEA confidence D; PMID 20385226]
19. RELA (Transcription factor p65) induces transcription of SLC25A27 [HOCOMOCO, TRRUST, DoRothEA confidence A; PMID 20385226]

Intercellular roles and location: intracellular, receptor, transmembrane